PHGDH: innate immunity interactions
Curated in InnateDB. Organism: Homo sapiens.

APP interacts with PHGDH (physical association). protein array, PMID 21832049
EZH2 interacts with PHGDH (physical association). anti bait coimmunoprecipitation, epithelial cell, prostate gland, PMID 24457600; affinity chromatography technology, PMID 24457600
ISG15 interacts with PHGDH (physical association). affinity chromatography technology, PMID 16009940; unspecified method, epithelial cell, cervical cancer cell line, PMID 16009940
RNF2 interacts with PHGDH (physical association). anti bait coimmunoprecipitation, epithelial cell, prostate gland, PMID 24457600; affinity chromatography technology, PMID 24457600
SUZ12 interacts with PHGDH (physical association). anti bait coimmunoprecipitation, epithelial cell, prostate gland, PMID 24457600; affinity chromatography technology, PMID 24457600
Ubiquitination reaction involving PHGDH and UBB (ubiquitination reaction). ubiquitinase assay, T cell, T-lymphocyte cell line, PMID 24816145